Regulated operon: yoxCB-yoaA
Species: Bacillus subtilis 168
Database: DBTBS 4.1

Genes
Genes Synonyms Direction Genome position Function COG ID
yoxC
+ 2019421..2019726 COG4768R
yoxB
+ 2019797..2020567

 
yoaA
+ 2020611..2021144 COG1670J

Operon evidence: Genome analysis
Reference: Petersohn A, et al. (1999)

Promoters

Binding factor Regulation Location Absolute position Binding seq.(cis-element) Experimental evidence
SigB Promoter ND 2019368..2019408 TTCTGATTAAAAAAACGGATACAGGGTAATGACATAAGAAA Petersohn A, et al. (1999): HB

Terminator

Terminator sequence Absolute position Position from stop codon Free energy [kcal/mol] Downstream of
AAAAAGCGCCCCTCAAACAGGGCGCTTTCTAATTAAGATG
     >>>>>>        <<<<<<
2021196..2021215
52..71
-12.9
yoaA
